Histidine metabolism in Escherichia coli IHE3034
Subsystem of iECOK1_1307, a genome-scale metabolic model of Escherichia coli IHE3034. It holds 1 reaction.

1. Urocanase, EC 4.2.1.49
   H2O + Urocanate -> 4-Imidazolone-5-propanoate  (cytosol)
   Rhea 13103, 13101; KEGG R02914; MetaNetX MNXR105150 Closed in the default model.